Regulon: Cobalamin regulon
Species: Thermotoga lettingae TMO
Database: RegPrecise 3
Biological process: Cobalamin biosynthesis
Effector: Adenosylcobalamin
Regulator family: RF00174
Regulog: Cobalamin - Thermotogales
Regulator type: RNA regulatory element
Size: 12 genes in 3 operons
Method: comparative genomics reconstruction; positions are relative to the first gene's start codon

Regulated operons:
Operon sucC-sucD
  Element: TATGATTTTCCACCT... at -167 (score 133.3)
  sucC (Tlet_1461): Succinyl-CoA ligase [ADP-forming] beta chain (EC 6.2.1.5)
  sucD (Tlet_1462): Succinyl-CoA ligase [ADP-forming] alpha chain (EC 6.2.1.5)
Operon btuF-btuC-btuD
  Element: TGAATAAGAAGCGTC... at -234 (score 113.2)
  btuF (Tlet_1275): Vitamin B12 ABC transporter, B12-binding component BtuF
  btuC (Tlet_1274): Vitamin B12 ABC transporter, permease component BtuC
  btuD (Tlet_1273): Vitamin B12 ABC transporter, ATPase component BtuD
Operon cobT-cobU-Tlet_1238-cobS-cbiB-cobD-btuR
  Element: TGATAAAATAAATAT... at -582 (score 105.3)
  cobT (Tlet_1236): Nicotinate-nucleotide--dimethylbenzimidazole phosphoribosyltransferase (EC 2.4.2.21)
  cobU (Tlet_1237): Adenosylcobinamide-phosphate guanylyltransferase (EC 2.7.7.62)
  Tlet_1238: Putative xylose isomerase domain protein
  cobS (Tlet_1239): Cobalamin synthase
  cbiB (Tlet_1240): Adenosylcobinamide-phosphate synthase
  cobD (Tlet_1241): L-threonine 3-O-phosphate decarboxylase (EC 4.1.1.81)
  btuR (Tlet_1242): Cob(I)alamin adenosyltransferase (EC 2.5.1.17)
